# Fingolimod lauryl sulfate
KEGG drug D12549
Also called: Tascenso (TN)

Properties:
- Formula: C19H34NO2. C12H25O4S
- Exact mass: 573.4063
- Mol weight: 573.87

Efficacy:
- Immunosuppressant, Sphingosine-1-phosphate receptor agonist

Diseases:
- Multiple sclerosis

Targets:
- S1PR1

Pathways of the targets:
- Sphingolipid signaling pathway (hsa04071)
- Neuroactive ligand-receptor interaction (hsa04080)

Metabolism:
- Enzyme: CYP4F2

Class:
- Metabolizing enzyme substrate
- DG02980  CYP4F2 substrate

Classification:
- USP drug classification > Central Nervous System Agents > Multiple Sclerosis Agents > Fingolimod
- Drug groups > Metabolizing enzyme substrate > DG02980  CYP4F2 substrate > DG00741  Fingolimod
- Target-based classification of drugs > G Protein-coupled receptors > Rhodopsin family > Sphingolipid > S1PR1
- Drug metabolizing enzymes and transporters [br08309.html] > Drug metabolizing enzymes

Comment:
- Chemical structure group: DG00741
- Product (DG00741): D04187<JP/US> D12549<US>

Cross-references:
- CAS: 1967800-35-6
- PubChem: 497620962
